Caption: Stochastic signaling pathways regulated by oncogenic Ras in the induction of apoptosis. The pathway governed by JNK in grey color was reported previously. The signal pathway regulated by PI3K/Akt in dark color is presented in this study.
Paper: PI3K Synergizes With Loss of PKC to Elicit Apoptosis via the UPR. Jinjin Guo, et al. J Cell Biochem. ;107(1):76-85. PMC3545399, F6
Pathway figure: Stochastic signaling pathways regulated by oncogenic Ras in the induction of apoptosis
